Activation, Dll4-Notch pathway
Key event 2164, AOP-Wiki

Level of organisation: Cellular
Upstream events: Activation Sema6A; Increase, Oxidative Stress
Downstream events: increased，Vascular endothelial dysfunction

Part of:
- Nrf2 inhibition leading to vascular disrupting effects through activating HIF1α, Semaphorin 6A, and Dll4-Notch pathway (AOP 508, as key event)
- The AOP framework on ROS-mediated oxidative stress induced vascular disrupting effects (AOP 511, as key event)